One subsystem of Herrgård2008_MetabolicNetwork_Yeast (BioModels MODEL0072364382), a genome-scale metabolic model of Saccharomyces cerevisiae: 67 reactions.

- 3-Carboxy-2-hydroxy-4-methylpentanoate + S-Adenosyl-L-methionine <=> 3-isopropylmalate-methyl-ester + S-Adenosyl-L-homocysteine in the cytoplasm. 3-Isopropylmalate 3-methyltransferase, no gene assigned. PMID 15147181.
- 3-Methyl-2-oxobutanoate + H+ <=> 2-methylpropanal + CO2 in the cytoplasm. 3-Methyl-2-oxobutanoate decarboxylase (EC 4.1.1.1), no gene assigned. PMID 12902239.
- 2-methylpropanal + H+ + NADH <=> isobutyl alcohol + NAD+ in the cytoplasm. aldehyde dehydrogenase (isobutyl alcohol, NAD) (EC 1.1.1.1), no gene assigned. PMID 12702265.
- H2O + isobutyl acetate <=> Acetate + H+ + isobutyl alcohol in the cytoplasm. Isobutyl acetate-hydrolyzing esterase, no gene assigned. PMID 10855721.
- H2O + isoamyl acetate <=> Acetate + H+ + Isoamyl alcohol in the cytoplasm. Isoamyl acetate-hydrolyzing esterase, no gene assigned. PMID 10855721.
- Acetic ester + H2O <=> Acetate + Ethanol + H+ in the cytoplasm. Ethyl acetate-hydrolyzing esterase, no gene assigned. PMID 10855721.
- Acetyl-CoA + Ethanol <=> Acetic ester + CoA in the cytoplasm. Alcohol Acetyltransferase (ethanol) (EC 2.3.1.84), no gene assigned. PMID 12957907.
- Acetyl-CoA + Ethanol <=> Acetic ester + CoA in the cytoplasm. Alcohol Acetyltransferase (ethanol) (EC 2.3.1.84), no gene assigned. PMID 12957907.
- 3-Methylbutanal + H+ + NADH <=> Isoamyl alcohol + NAD+ in the cytoplasm. aldehyde dehydrogenase (isoamyl alcohol, NAD) (EC 1.1.1.1), no gene assigned. PMID 12702265.
- 3-Methylbutanal + H+ + NADPH <=> Isoamyl alcohol + NADP+ in the cytoplasm. aldehyde dehydrogenase (isoamyl alcohol, NADP) (EC 1.1.1.2), no gene assigned. PMID 11742541.
- Acetyl-CoA + Isoamyl alcohol <=> CoA + isoamyl acetate in the cytoplasm. Alcohol Acetyltransferase (isoamyl alcohol) (EC 2.3.1.84), no gene assigned. PMID 12957907.
- Acetyl-CoA + Isoamyl alcohol <=> CoA + isoamyl acetate in the cytoplasm. Alcohol Acetyltransferase (isoamyl alcohol) (EC 2.3.1.84), no gene assigned. PMID 12957907.
- 3-Methylbutanal + H+ + NADH <=> Isoamyl alcohol + NAD+ in the cytoplasm. aldehyde dehydrogenase (isoamyl alcohol, NAD) (EC 1.1.1.1), no gene assigned. PMID 12702265.
- 3-Methylbutanal + H+ + NADH <=> Isoamyl alcohol + NAD+ in the cytoplasm. aldehyde dehydrogenase (isoamyl alcohol, NAD) (EC 1.1.1.1), no gene assigned. PMID 12702265.
- 3-Methylbutanal + H+ + NADH <=> Isoamyl alcohol + NAD+ in the cytoplasm. aldehyde dehydrogenase (isoamyl alcohol, NAD) (EC 1.1.1.284), no gene assigned. PMID 12702265.
- 3-Methylbutanal + H+ + NADH <=> Isoamyl alcohol + NAD+ in the cytoplasm. aldehyde dehydrogenase (isoamyl alcohol, NAD) (EC 1.1.1.1), no gene assigned. PMID 12702265.
- 3-Methylbutanal + H+ + NADPH <=> Isoamyl alcohol + NADP+ in the cytoplasm. aldehyde dehydrogenase (isoamyl alcohol, NADP), no gene assigned. PMID 11742541.
- 2-methylpropanal + H+ + NADPH <=> isobutyl alcohol + NADP+ in the cytoplasm. aldehyde dehydrogenase (isobutyl alcohol, NADP) (EC 1.1.1.2), no gene assigned. PMID 11742541.
- Acetyl-CoA + isobutyl alcohol <=> CoA + isobutyl acetate in the cytoplasm. Alcohol Acetyltransferase (isobutyl alcohol) (EC 2.3.1.84), no gene assigned. PMID 12957907.
- Acetyl-CoA + isobutyl alcohol <=> CoA + isobutyl acetate in the cytoplasm. Alcohol Acetyltransferase (isobutyl alcohol) (EC 2.3.1.84), no gene assigned. PMID 12957907.
- 2-methylpropanal + H+ + NADH <=> isobutyl alcohol + NAD+ in the cytoplasm. aldehyde dehydrogenase (isobutyl alcohol, NAD) (EC 1.1.1.1), no gene assigned. PMID 12702265.
- 2-methylpropanal + H+ + NADH <=> isobutyl alcohol + NAD+ in the cytoplasm. aldehyde dehydrogenase (isobutyl alcohol, NAD) (EC 1.1.1.1), no gene assigned. PMID 12702265.
- 2-methylpropanal + H+ + NADH <=> isobutyl alcohol + NAD+ in the cytoplasm. aldehyde dehydrogenase (isobutyl alcohol, NAD) (EC 1.1.1.284), no gene assigned. PMID 12702265.
- 2-methylpropanal + H+ + NADH <=> isobutyl alcohol + NAD+ in the cytoplasm. aldehyde dehydrogenase (isobutyl alcohol, NAD) (EC 1.1.1.1), no gene assigned. PMID 12702265.
- 2-methylpropanal + H+ + NADPH <=> isobutyl alcohol + NADP+ in the cytoplasm. aldehyde dehydrogenase (isobutyl alcohol, NADP), no gene assigned. PMID 11742541.
- 3-Methyl-2-oxobutanoate + H+ <=> 2-methylpropanal + CO2 in the cytoplasm. 3-Methyl-2-oxobutanoate decarboxylase (EC 4.1.1.1), no gene assigned. PMID 12902239.
- 3-Methyl-2-oxobutanoate + H+ <=> 2-methylpropanal + CO2 in the cytoplasm. 3-Methyl-2-oxobutanoate decarboxylase (EC 4.1.1.1), no gene assigned. PMID 12902239.
- (S)-3-Methyl-2-oxopentanoate + H+ <=> 2-methylbutyraldehyde + CO2 in the cytoplasm. 3-Methyl-2-oxopentanoate decarboxylase (EC 4.1.1.1), no gene assigned. PMID 12902239.
- 2-methylbutyraldehyde + H+ + NADH <=> 2-methyl-1-butanol + NAD+ in the cytoplasm. aldehyde dehydrogenase (2-methylbutanol, NAD) (EC 1.1.1.1), no gene assigned. PMID 12702265.
- 2-methylbutyraldehyde + H+ + NADPH <=> 2-methyl-1-butanol + NADP+ in the cytoplasm. aldehyde dehydrogenase (2-methylbutanol, NADP) (EC 1.1.1.2), no gene assigned. PMID 12210903.
- 2-methyl-1-butanol + Acetyl-CoA <=> 2-methylbutyl acetate + CoA in the cytoplasm. Alcohol Acetyltransferase (2-methylbutanol) (EC 2.3.1.84), no gene assigned. PMID 12957907.
- 2-methyl-1-butanol + Acetyl-CoA <=> 2-methylbutyl acetate + CoA in the cytoplasm. Alcohol Acetyltransferase (2-methylbutanol) (EC 2.3.1.84), no gene assigned. PMID 12957907.
- 2-methylbutyraldehyde + H+ + NADH <=> 2-methyl-1-butanol + NAD+ in the cytoplasm. aldehyde dehydrogenase (2-methylbutanol, NAD) (EC 1.1.1.1), no gene assigned. PMID 12702265.
- 2-methylbutyraldehyde + H+ + NADH <=> 2-methyl-1-butanol + NAD+ in the cytoplasm. aldehyde dehydrogenase (2-methylbutanol, NAD) (EC 1.1.1.1), no gene assigned. PMID 12702265.
- 2-methylbutyraldehyde + H+ + NADH <=> 2-methyl-1-butanol + NAD+ in the cytoplasm. aldehyde dehydrogenase (2-methylbutanol, NAD) (EC 1.1.1.284), no gene assigned. PMID 12702265.
- 2-methylbutyraldehyde + H+ + NADH <=> 2-methyl-1-butanol + NAD+ in the cytoplasm. aldehyde dehydrogenase (2-methylbutanol, NAD) (EC 1.1.1.1), no gene assigned. PMID 12702265.
- 2-methylbutyraldehyde + H+ + NADPH <=> 2-methyl-1-butanol + NADP+ in the cytoplasm. aldehyde dehydrogenase (2-methylbutanol, NADP), no gene assigned. PMID 12210903.
- 2-methylbutyraldehyde + H+ + NADPH <=> 2-methyl-1-butanol + NADP+ in the cytoplasm. aldehyde dehydrogenase (2-methylbutanol, NADP), no gene assigned. PMID 12210903.
- (S)-3-Methyl-2-oxopentanoate + H+ <=> 2-methylbutyraldehyde + CO2 in the cytoplasm. 3-Methyl-2-oxopentanoate decarboxylase (EC 4.1.1.1), no gene assigned. PMID 12902239.
- (S)-3-Methyl-2-oxopentanoate + H+ <=> 2-methylbutyraldehyde + CO2 in the cytoplasm. 3-Methyl-2-oxopentanoate decarboxylase (EC 4.1.1.1), no gene assigned. PMID 12902239.
- (S)-3-Methyl-2-oxopentanoate + H+ <=> 2-methylbutyraldehyde + CO2 in the cytoplasm. 3-Methyl-2-oxopentanoate decarboxylase, no gene assigned. PMID 12902239.
- (S)-3-Methyl-2-oxopentanoate + H+ <=> 2-methylbutyraldehyde + CO2 in the cytoplasm. 3-Methyl-2-oxopentanoate decarboxylase, no gene assigned. PMID 12902239.
- 4-Methyl-2-oxopentanoate + H+ <=> 3-Methylbutanal + CO2 in the cytoplasm. 4-Methyl-2-oxopentanoate decarboxylase, no gene assigned. PMID 12902239.
- 4-Methyl-2-oxopentanoate + H+ <=> 3-Methylbutanal + CO2 in the cytoplasm. 4-Methyl-2-oxopentanoate decarboxylase, no gene assigned. PMID 12902239.
- 2-methylbutyraldehyde + H+ + NADH <=> 2-methyl-1-butanol + NAD+ in the mitochondrion. aldehyde dehydrogenase (2-methylbutanol, NAD), mitochondrial (EC 1.1.1.1), no gene assigned. PMID 12499363.
- 2-methylpropanal + H+ + NADH <=> isobutyl alcohol + NAD+ in the mitochondrion. aldehyde dehydrogenase (isobutyl alcohol, NAD), mitochondrial (EC 1.1.1.1), no gene assigned. PMID 12499363.
- 3-Methylbutanal + H+ + NADH <=> Isoamyl alcohol + NAD+ in the mitochondrion. aldehyde dehydrogenase (isoamyl alcohol, NAD), mitochondrial (EC 1.1.1.1), no gene assigned. PMID 12499363.
- H+ + NADH + Phenylacetaldehyde <=> 2-phenylethanol + NAD+ in the mitochondrion. aldehyde dehydrogenase (2-phenylethanol, NAD), mitochondrial (EC 1.1.1.1), no gene assigned. PMID 12499363.
- H+ + Indole-3-acetaldehyde + NADH <=> Indole-3-ethanol + NAD+ in the cytoplasm. aldehyde dehydrogenase (tryptophol, NAD) (EC 1.1.1.1), no gene assigned. PMID 12702265.
- H+ + Indole-3-acetaldehyde + NADH <=> Indole-3-ethanol + NAD+ in the cytoplasm. aldehyde dehydrogenase (tryptophol, NAD) (EC 1.1.1.1), no gene assigned. PMID 12702265.
- H+ + Indole-3-acetaldehyde + NADH <=> Indole-3-ethanol + NAD+ in the cytoplasm. aldehyde dehydrogenase (tryptophol, NAD) (EC 1.1.1.1), no gene assigned. PMID 12702265.
- H+ + Indole-3-acetaldehyde + NADH <=> Indole-3-ethanol + NAD+ in the cytoplasm. aldehyde dehydrogenase (tryptophol, NAD) (EC 1.1.1.284), no gene assigned. PMID 12702265.
- H+ + Indole-3-acetaldehyde + NADH <=> Indole-3-ethanol + NAD+ in the cytoplasm. aldehyde dehydrogenase (tryptophol, NAD) (EC 1.1.1.1), no gene assigned. PMID 12702265.
- H+ + Indole-3-acetaldehyde + NADH <=> Indole-3-ethanol + NAD+ in the mitochondrion. aldehyde dehydrogenase (tryptophol, NAD), mitochondrial (EC 1.1.1.1), no gene assigned. PMID 12499363.
- H+ + Phenylpyruvate <=> CO2 + Phenylacetaldehyde in the cytoplasm. Phenylpyruvate decarboxylase (EC 4.1.1.1), no gene assigned. PMID 12902239.
- H+ + NADH + Phenylacetaldehyde <=> 2-phenylethanol + NAD+ in the cytoplasm. aldehyde dehydrogenase (2-phenylethanol, NAD) (EC 1.1.1.1), no gene assigned. PMID 12702265.
- H+ + NADPH + Phenylacetaldehyde <=> 2-phenylethanol + NADP+ in the cytoplasm. aldehyde dehydrogenase (2-phenylethanol, NADP) (EC 1.1.1.2), no gene assigned. PMID 11742541.
- 2-phenylethanol + Acetyl-CoA <=> CoA + Phenethyl acetate in the cytoplasm. Alcohol Acetyltransferase (Phenylethanol alcohol) (EC 2.3.1.84), no gene assigned. PMID 12957907.
- 2-phenylethanol + Acetyl-CoA <=> CoA + Phenethyl acetate in the cytoplasm. Alcohol Acetyltransferase (Phenylethanol alcohol) (EC 2.3.1.84), no gene assigned. PMID 12957907.
- H+ + NADH + Phenylacetaldehyde <=> 2-phenylethanol + NAD+ in the cytoplasm. aldehyde dehydrogenase (2-phenylethanol, NAD) (EC 1.1.1.1), no gene assigned. PMID 12702265.
- H+ + NADH + Phenylacetaldehyde <=> 2-phenylethanol + NAD+ in the cytoplasm. aldehyde dehydrogenase (2-phenylethanol, NAD) (EC 1.1.1.1), no gene assigned. PMID 12702265.
- H+ + NADH + Phenylacetaldehyde <=> 2-phenylethanol + NAD+ in the cytoplasm. aldehyde dehydrogenase (2-phenylethanol, NAD) (EC 1.1.1.284), no gene assigned. PMID 12702265.
- H+ + NADH + Phenylacetaldehyde <=> 2-phenylethanol + NAD+ in the cytoplasm. aldehyde dehydrogenase (2-phenylethanol, NAD) (EC 1.1.1.1), no gene assigned. PMID 12702265.
- H+ + NADPH + Phenylacetaldehyde <=> 2-phenylethanol + NADP+ in the cytoplasm. aldehyde dehydrogenase (2-phenylethanol, NADP), no gene assigned. PMID 11742541.
- H+ + Phenylpyruvate <=> CO2 + Phenylacetaldehyde in the cytoplasm. Phenylpyruvate decarboxylase (EC 4.1.1.1), no gene assigned. PMID 12902239.
- H+ + Phenylpyruvate <=> CO2 + Phenylacetaldehyde in the cytoplasm. Phenylpyruvate decarboxylase (EC 4.1.1.1), no gene assigned. PMID 12902239.
- H+ + Phenylpyruvate <=> CO2 + Phenylacetaldehyde in the cytoplasm. Phenylpyruvate decarboxylase, no gene assigned. PMID 12902239.

Subsystem: Complex Alcohol Metabolism